(GalA)1 (LRha)1 (*)2
KEGG glycan G12646

## Properties
  Composition: (GalA)1 (LRha)1 (*)2

## Cross-references
  GlyTouCan: G28839TI
  JCGGDB: JCGG-STR024828

## References
  Edashige Y and Ishii T. Rhamnogalacturonan I from xylem differentiating zones of Cryptomeria japonica. Carbohydr Res 304:357-65 (1997) PMID:9468633
